Reaction: CTP + 1-2-sn-glycerol-3-phosphate-C16-C19 = diphosphate + Cdp diacylglycerol (C16:0, C19:0)
Not balanced or not checked.
Compounds:
- CTP (MNXM1103718; chebi:37563), C9H12N3O14P3, charge -4, SMILES NC1=NC(=O)N([C@@H]2O[C@H](COP(=O)([O-])OP(=O)([O-])OP(=O)([O-])[O-])[C@@H](O)[C@H]2O)C=C1
- 1-2-sn-glycerol-3-phosphate-C16-C19 (MNXM7983; seedM:cpd16969)
- diphosphate (MNXM11; chebi:33019), HO7P2, charge -3, SMILES [H]OP(=O)([O-])OP(=O)([O-])[O-]
- Cdp diacylglycerol (C16:0, C19:0) (MNXM3560; biggM:cdpc16c19g)

The same reaction in each source database:
- ModelSEED: CTP + 1-2-sn-glycerol-3-phosphate-C16-C19 = PPi + H+ + cdp diacylglycerol (C16:0, C19:0)

Names: CDP-diacylglycerol-synthetase--C160--C190; DASYN160190

Source identifiers: ModelSEED rxn13447
MetaNetX MNXR137491
